Pathway figure: Transcriptomic meta-analysis reveals up-regulation of gene expression functional in osteoclast differentiation in human septic shock
Paper: Transcriptomic meta-analysis reveals up-regulation of gene expression functional in osteoclast differentiation in human septic shock. Samanwoy Mukhopadhyay, et al. PLoS One. 2017;12(2):e0171689. PMC5310888, F2

Caption: First, gene-level analysis was performed by comparing SS with control. The p-values from multiple studies were combined to compute a single p-value per gene. The p-values were adjusted for multiple testing (FDR). 200 genes with low p-value (p < 0.001) and large fold change (2 or greater) were considered significantly differentially expressed (up-regulated) in SS. The 200 up-regulated genes were subjected to Over-Representation Analysis (ORA). Additional analyses [Gene Set Enrichment Analysis (GSEA) and Signaling Pathway Impact Analysis (SPIA)] were carried out on the genome-wide expression data. A single pathway (hsa04380—Osteoclast Differentiation) was returned as the common result of the three analyses. Up-regulated gene expression of Osteoclast differentiation pathway in SS was validated in two independent cohorts.
